PIK3C3: innate immunity interactions
Curated in InnateDB. Organism: Homo sapiens.

ATG14 interacts with PIK3C3 (physical association). anti tag coimmunoprecipitation, epithelial cell, embryonic kidney cell line, PMID 18843052; anti tag coimmunoprecipitation, epithelial cell, osteosarcoma cell line, PMID 19050071; affinity chromatography technology, PMID 20562859; affinity chromatography technology, PMID 19270696; affinity chromatography technology, PMID 23262492; affinity chromatography technology, PMID 24980960; affinity chromatography technology, PMID 18843052; affinity chromatography technology, PMID 19050071
Complex of 3 interactors (physical association). coimmunoprecipitation, epithelial cell, embryonic kidney cell line, PMID 18843052
Complex of 4 interactors (physical association). coimmunoprecipitation, epithelial cell, embryonic kidney cell line, PMID 19270696
Complex of 5 interactors (physical association). coimmunoprecipitation, epithelial cell, embryonic kidney cell line, PMID 19270696
Complex of 9 interactors (physical association). anti tag coimmunoprecipitation, monocyte, peripheral blood, PMID 22423967
PIK3C3 interacts with AMBRA1 (physical association). anti tag coimmunoprecipitation, fibroblast, fibrosarcoma cell line, PMID 20417604
PIK3C3 interacts with BECN1 (physical association). anti tag coimmunoprecipitation, epithelial cell, embryonic kidney cell line, PMID 18843052; tandem affinity purification, epithelial cell, breast adenocarcinoma cell line, PMID 19270696; anti tag coimmunoprecipitation, epithelial cell, breast adenocarcinoma cell line, PMID 19270696; coimmunoprecipitation, epithelial cell, cervical cancer cell line, PMID 17438366; tandem affinity purification, epithelial cell, embryonic kidney cell line, PMID 19050071; coimmunoprecipitation, epithelial cell, colorectal adenocarcinoma cell line, PMID 16179260; coimmunoprecipitation, myeloblast, promyelocytic leukemia cell line, PMID 18628207; coimmunoprecipitation, glioblastoma cell line, PMID 16390869; anti tag coimmunoprecipitation, epithelial cell, cervical cancer cell line, PMID 19713971; affinity chromatography technology, PMID 20562859; anti tag coimmunoprecipitation, PMID 19050071; affinity chromatography technology, PMID 21936852; affinity chromatography technology, PMID 18628207; anti bait coimmunoprecipitation, PMID 24472739; affinity chromatography technology, PMID 23974797; affinity chromatography technology, PMID 20711182; affinity chromatography technology, PMID 19270696; affinity chromatography technology, PMID 24980960; affinity chromatography technology, PMID 24980959; affinity chromatography technology, PMID 18843052; affinity chromatography technology, PMID 19050071; anti tag coimmunoprecipitation, PMID 23364696
PIK3C3 interacts with PIK3R4 (physical association). anti tag coimmunoprecipitation, epithelial cell, embryonic kidney cell line, PMID 18957027; affinity chromatography technology, PMID 20562859; anti tag coimmunoprecipitation, epithelial cell, embryonic kidney cell line, PMID 21575909
UVRAG interacts with PIK3C3 (physical association). anti tag coimmunoprecipitation, epithelial cell, embryonic kidney cell line, PMID 18843052; affinity chromatography technology, PMID 20562859; affinity chromatography technology, PMID 24980960; affinity chromatography technology, PMID 18843052